GDP-L-fucose biosynthesis I (from GDP-D-mannose)

Organism: Oryza sativa
Source: Plant Reactome R-OSA-1119620

GDP-L-fucose biosynthesis I (from GDP-D-mannose)
Developed by Gramene.org

Parent pathway: Carbohydrate metabolism

Steps in order:

(1) GDP-mannose 4,6-dehydratase
GDP-Man [cytosol] → H2O [cytosol] + GDP-4-dehydro-6-deoxy-D-mannose [cytoplasm]
Catalyst: GDP-mannose 4,6-dehydratase [Golgi membrane], GDP-mannose 4,6-dehydratase activity (EC 4.2.1.47)
GDP-D-mannose is converted into GDP-4-dehydro-6-deoxy-D-mannose by enzymatic activity of GDP-mannose 4,6-dehydratase.
Where:
  GDP-Man = GDP-alpha-D-mannose(2-)
  GDP-4-dehydro-6-deoxy-D-mannose = GDP-4-dehydro-6-deoxy-alpha-D-mannose
  GDP-mannose 4,6-dehydratase = any of UDP-glucuronate 4-epimerase (LOC_OS09G32670.1) (Os09g0504000), NAD dependent epimerase/dehydratase family domain containing protein (LOC_OS04G52730.1) (UEL-2), GDP-mannose 4,6 dehydratase 2 (LOC_OS06G04620.1) (Os06g0137700), UDP-glucuronate 4-epimerase (LOC_OS02G54890.1) (Os02g0791500), NAD dependent epimerase/dehydratase family protein (LOC_OS08G03570.1) (UEL-3), NAD dependent epimerase/dehydratase family domain containing protein (LOC_OS03G16980.1) (UXS-3), UDP-glucuronate 4-epimerase (LOC_OS03G14540.1) (LOC4332258), UDP-glucuronate 4-epimerase (LOC_OS08G41440.1) (LOC4346094), NAD dependent epimerase/dehydratase family protein (LOC_OS06G08810.1), UEL-1, NAD dependent epimerase/dehydratase family domain containing protein (LOC_OS03G17000.1) (Os03g0278200), dihydroflavonol-4-reductase (LOC_OS03G08624.1) (Os03g0184550)
Next: step 2
Leads on, in another pathway, to: GDP-4-dehydro-D-rhamnose reductase (in GDP-D-rhamnose biosynthesis)

(2) GDP-L-fucose synthase
NADPH [cytosol] + GDP-4-dehydro-6-deoxy-D-mannose [cytoplasm] → NADP+ [cytosol] + GDP-Fuc [cytosol]
Catalyst: synthase (LOC_OS06G44270.1) (Os06g0652400) [cytosol], GDP-L-fucose synthase activity (EC 1.1.1.271)
GDP-4-dehydro-6-deoxy-D-mannose is converted into GDP-L-fucose by enzymatic activity of GDP-L-fucose synthase.
Where:
  GDP-Fuc = GDP-L-fucose

Genes (13): LOC4332258, LOC4346094, LOC_OS06G08810, Os02g0791500, Os03g0184550, Os03g0278200, Os06g0137700, Os06g0652400, Os09g0504000, UEL-1, UEL-2, UEL-3, UXS-3